Transcriptional coregulator SSA1 (gene SSA1, UniProt Q5KKP4, HMDBP13698)

Organism: Cryptococcus deneoformans JEC21
Specific function: Transcriptional coregulator that functions together with transcription factor HSF1 (PubMed:17040492). Positively regulates the expression of laccase LAC1 during glucose starvation (PubMed:17040492).
Domains: HSP70 (PF00012)

Associated metabolites
Laccase

Pathways
Endocytosis (map04144); Protein processing in endoplasmic reticulum (map04141); Spliceosome (map03040)

Gene Ontology
Biological process: vesicle-mediated transport; cellular response to unfolded protein; chaperone cofactor-dependent protein refolding; protein refolding
Cellular component: cytoplasm; cytosol; plasma membrane; nucleus
Molecular function: transcription cofactor activity; protein folding chaperone; misfolded protein binding; ATP binding; ATPase activity; unfolded protein binding; heat shock protein binding

References
PMID 15653466, PMID 17040492, PMID 25972480